hicAB
Escherichia coli K-12 MG1655, RegulonDB 14.5

Location: 1509286-1509924, forward strand
Promoter sequences: the transcription start is the capital letter

Genes in order:
1. hicA (b4532): mRNA interferase toxin HicA
2. hicB (b1438): antitoxin of the HicA-HicB toxin-antitoxin system /  DNA-binding transcriptional repressor HicB

Transcription units:
- hicA, hicB, from promoter hicAp1 (sigma70), start -65 from hicA, sequence cttccttcctgattttgcattgcattctgccgttgcggcgatttagtgctattttcgagcAaattacacacggaggtaaac; activated by CRP-cyclic-AMP. Weak evidence, PMID 19060138.
- hicA, hicB, from promoter hicAp2 (sigma70), start -11 from hicA, sequence tcgagcaaattacacacggaggtaaacactaatgtttactttgttgatatactcagcggcAgggaggcgatgtgaaacaaa; repressed by HicB. Weak evidence, PMID 28266056, 19060138.
